Reaction: but-2-enoyl-CoA (MNXM1363935) + H2O (WATER) = (3R)-3-hydroxybutanoyl-CoA (MNXM1364140) + 4 H(+) (MNXM1)
Mass and charge balanced.
Compounds:
- but-2-enoyl-CoA (MNXM1363935; chebi:36926), C25H40N7O17P3S, charge 0, SMILES CC=CC(=O)SCCNC(=O)CCNC(=O)[C@H](O)C(C)(C)COP(=O)(O)OP(=O)(O)OC[C@H]1O[C@@H](N2C=NC3=C2N=CN=C3N)[C@H](O)[C@@H]1OP(=O)(O)O
- H2O (WATER; mnx:WATER), H2O, charge 0, SMILES [H]O[H]
- (3R)-3-hydroxybutanoyl-CoA (MNXM1364140; chebi:57315), C25H38N7O18P3S, charge -4, SMILES C[C@@H](O)CC(=O)SCCNC(=O)CCNC(=O)[C@H](O)C(C)(C)COP(=O)([O-])OP(=O)([O-])OC[C@H]1O[C@@H](N2C=NC3=C2N=CN=C3N)[C@H](O)[C@@H]1OP(=O)([O-])[O-]
- H(+) (MNXM1; mnx:PROTON), H, charge 1, SMILES [H+]

The same reaction in each source database:
- SABIO-RK: (R)-3-Hydroxybutanoyl-CoA = H2O + Crotonoyl-CoA

Names: enoyl-CoA hydratase 2
EC numbers: 4.2.1.119 (enoyl-CoA hydratase 2)
Source identifiers: SABIO-RK 2877
MetaNetX MNXR197864
